C5AR2: pathway-derived functional interactions
Reactome functional interaction network. Organism: Homo sapiens.

C5AR2 is functionally linked, without direction, to [same complex, shared input] C5.